# Vepdegestrant (JAN/USAN/INN)
KEGG drug D12628
Also called: Veppanu (TN)

[Properties]
Formula: C45H49N5O4
Exact mass: 723.3785
Mol weight: 723.90

[Efficacy]
Antineoplastic, Estrogen receptor antagonist

[Diseases]
Breast cancer (ER positive, HER2 negative, ESR1 mutated)

[Targets]
NR3A1 (ESR1)

[Pathways of the targets]
Endocrine resistance (hsa01522)
Estrogen signaling pathway (hsa04915)
Prolactin signaling pathway (hsa04917)
Endocrine and other factor-regulated calcium reabsorption (hsa04961)
Pathways in cancer (hsa05200)

[Metabolism]
Enzyme: CYP3A4

[Interactions]
DDI search

[Class]
Antineoplastic
DG01585  Estrogen receptor antagonist
Metabolizing enzyme substrate
DG01633  CYP3A/CYP3A4 substrate
DG02913  CYP3A4 substrate

[Classification]
Drug groups > Antineoplastic > DG01585  Estrogen receptor antagonist
Drug groups > Metabolizing enzyme substrate > DG01633  CYP3A/CYP3A4 substrate > DG02913  CYP3A4 substrate
Target-based classification of drugs > Nuclear receptors > Estrogen like receptors > Estrogen receptor > NR3A1 (ESR1)
New drug approvals in the USA [br08319.html] > New molecular entities and new therapeutic biological products
New drug approvals in the USA, Europe and Japan [br08328.html] > Approval dates by FDA, EMA and PMDA
Drug metabolizing enzymes and transporters [br08309.html] > Drug metabolizing enzymes

[Cross-references]
CAS: 2229711-68-4
PubChem: 497621041
ChEBI: 747473
